# triosephosphate isomerase (TIM)
KEGG ortholog K01803
Symbol: TPI, tpiA
EC: 5.3.1.1

Reactions catalysed:
  D-Glyceraldehyde 3-phosphate <=> Glycerone phosphate (R01015)

Pathways:
  Glycolysis / Gluconeogenesis (map00010)
  Fructose and mannose metabolism (map00051)
  Inositol phosphate metabolism (map00562)
  Carbon fixation in photosynthetic organisms (map00710)
  Metabolic pathways (map01100)
  Biosynthesis of secondary metabolites (map01110)
  Microbial metabolism in diverse environments (map01120)
  Carbon metabolism (map01200)
  Biosynthesis of amino acids (map01230)

Modules:
  Glycolysis (Embden-Meyerhof pathway), glucose => pyruvate (M00001)
  Glycolysis, core module involving three-carbon compounds (M00002)
  Gluconeogenesis, oxaloacetate => fructose-6P (M00003)
  Reductive pentose phosphate cycle (Calvin cycle) (M00165)

Diseases:
  Anemia due to disorders of glycolytic enzymes (H00664)

Functional classification:
  KEGG Orthology (KO) > Brite Hierarchies > Protein families: signaling and cellular processes > Exosome
  Enzymes > 5. Isomerases > 5.3  Intramolecular oxidoreductases > 5.3.1  Interconverting aldoses and ketoses, and related compounds > 5.3.1.1  triose-phosphate isomerase
  Exosome > Exosomal proteins > Exosomal proteins of colorectal cancer cells
  Exosome > Exosomal proteins > Exosomal proteins of bladder cancer cells
  Exosome > Exosomal proteins > Exosomal proteins of melanoma cells

Genes in model organisms:
  Homo sapiens (human): TPI1
  Mus musculus (house mouse): Tpi1
  Drosophila melanogaster (fruit fly): Tpi
  Caenorhabditis elegans (nematode): tpi-1
  Saccharomyces cerevisiae (budding yeast): TPI1
  Arabidopsis thaliana (thale cress): TIM, TPI
  Escherichia coli K-12 MG1655: tpiA
  Bacillus subtilis subsp. subtilis 168: tpiA
  Rattus norvegicus (rat): Tpi1, Tpi1l2, Tpi1l1
  Danio rerio (zebrafish): tpi1a, tpi1b
  Schizosaccharomyces pombe (fission yeast): tpi1
  Oryza sativa japonica (Japanese rice): OsJ_00367, 4327400, 4347691
  Mycobacterium tuberculosis H37Rv: tpi
  Pseudomonas aeruginosa PAO1: tpiA
  Synechocystis sp. PCC 6803: tpi

Cross-references:
  COG: COG0149
  GO: 0004807

References:
  Pichersky E et al. Nucleotide sequence of the triose phosphate isomerase gene of Escherichia coli. Mol Gen Genet 195:314-20 (1984) PMID:6092857
  Daar IO et al. Human triose-phosphate isomerase deficiency: a single amino acid substitution results in a thermolabile enzyme. Proc Natl Acad Sci U S A 83:7903-7 (1986) PMID:2876430
  Schurig H et al. Phosphoglycerate kinase and triosephosphate isomerase from the hyperthermophilic bacterium Thermotoga maritima form a covalent bifunctional enzyme complex. EMBO J 14:442-51 (1995) PMID:7859734
